Myoz1 (MGI:MGI:1929471)
GO-CAM causal activity model. Organism: Mus musculus.

Annotated activities:
- Myoz1 has protein binding; input Flna [physical interaction: PMID 11114196]
- Myoz1 has protein binding; input Actn2 [physical interaction: PMID 11114196]
Other statements:
- Myoz1 (located in actin cytoskeleton) [direct assay: PMID 11114196]